Peptidoglycan biosynthesis in Sphingopyxis alaskensis (strain DSM 13593 / LMG 18877 / RB2256) (Sphingomonas alaskensis)

Class: Cell wall biogenesis

Member: D-alanine--D-alanine ligase, gene ddl (Sala_1878), UniProt Q1GRY2, EC 6.3.2.4
  2 D-alanine + ATP = D-alanyl-D-alanine + ADP + phosphate + H(+) [RHEA:11224]
  Cofactors: Mg(2+), Mn(2+)
  Location: Cytoplasm
  Function: Cell wall formation.
  Evidence for the pathway: by sequence model
Member: Phospho-N-acetylmuramoyl-pentapeptide-transferase, gene mraY (Sala_1884), UniProt Q1GRX6, EC 2.7.8.13
  UDP-N-acetyl-alpha-D-muramoyl-L-alanyl-gamma-D-glutamyl-meso-2,6-diaminopimeloyl-D-alanyl-D-alanine + di-trans,octa-cis-undecaprenyl phosphate = di-trans,octa-cis-undecaprenyl diphospho-N-acetyl-alpha-D-muramoyl-L-alanyl-D-glutamyl-meso-2,6-diaminopimeloyl-D-alanyl-D-alanine + UMP [RHEA:28386]
  Cofactors: Mg(2+)
  Location: Cell inner membrane; Multi-pass membrane protein
  Function: Catalyzes the initial step of the lipid cycle reactions in the biosynthesis of the cell wall peptidoglycan: transfers peptidoglycan precursor phospho-MurNAc-pentapeptide from UDP-MurNAc-pentapeptide onto the lipid carrier undecaprenyl phosphate, yielding undecaprenyl-pyrophosphoryl-MurNAc-pentapeptide, known as lipid I.
  Evidence for the pathway: by sequence model
Member: UDP-N-acetylglucosamine 1-carboxyvinyltransferase, gene murA (Sala_0499), UniProt Q1GVV2, EC 2.5.1.7
  phosphoenolpyruvate + UDP-N-acetyl-alpha-D-glucosamine = UDP-N-acetyl-3-O-(1-carboxyvinyl)-alpha-D-glucosamine + phosphate [RHEA:18681]
  Location: Cytoplasm
  Function: Cell wall formation. Adds enolpyruvyl to UDP-N-acetylglucosamine.
  Evidence for the pathway: by sequence model
Member: UDP-N-acetylenolpyruvoylglucosamine reductase, gene murB (Sala_1879), UniProt Q1GRY1, EC 1.3.1.98
  UDP-N-acetyl-alpha-D-muramate + NADP(+) = UDP-N-acetyl-3-O-(1-carboxyvinyl)-alpha-D-glucosamine + NADPH + H(+) [RHEA:12248]
  Cofactors: FAD
  Location: Cytoplasm
  Evidence for the pathway: by sequence model
Member: UDP-N-acetylmuramate--L-alanine ligase, gene murC (Sala_1880), UniProt Q1GRY0, EC 6.3.2.8
  UDP-N-acetyl-alpha-D-muramate + L-alanine + ATP = UDP-N-acetyl-alpha-D-muramoyl-L-alanine + ADP + phosphate + H(+) [RHEA:23372]
  Location: Cytoplasm
  Evidence for the pathway: by sequence model
Member: UDP-N-acetylmuramoylalanine--D-glutamate ligase, gene murD (Sala_1883), UniProt Q1GRX7, EC 6.3.2.9
  UDP-N-acetyl-alpha-D-muramoyl-L-alanine + D-glutamate + ATP = UDP-N-acetyl-alpha-D-muramoyl-L-alanyl-D-glutamate + ADP + phosphate + H(+) [RHEA:16429]
  Location: Cytoplasm
  Evidence for the pathway: by sequence model
Member: UDP-N-acetylglucosamine--N-acetylmuramyl-(pentapeptide) pyrophosphoryl-undecaprenol N-acetylglucosamine transferase, gene murG (Sala_1881), UniProt Q1GRX9, EC 2.4.1.227
  di-trans,octa-cis-undecaprenyl diphospho-N-acetyl-alpha-D-muramoyl-L-alanyl-D-glutamyl-meso-2,6-diaminopimeloyl-D-alanyl-D-alanine + UDP-N-acetyl-alpha-D-glucosamine = di-trans,octa-cis-undecaprenyl diphospho-[N-acetyl-alpha-D-glucosaminyl-(1->4)]-N-acetyl-alpha-D-muramoyl-L-alanyl-D-glutamyl-meso-2,6-diaminopimeloyl-D-alanyl-D-alanine + UDP + H(+) [RHEA:31227]
  Location: Cell inner membrane; Peripheral membrane protein; Cytoplasmic side
  Evidence for the pathway: by sequence model
Member: Glutamate racemase, gene murI (Sala_1207), UniProt Q1GTU9, EC 5.1.1.3
  L-glutamate = D-glutamate [RHEA:12813]
  Function: Provides the (R)-glutamate required for cell wall biosynthesis.
  Evidence for the pathway: by sequence model
